Category: Nesprin
Organism: Homo sapiens
Source: UniProt family, family

Members (4):
SYNE1, SYNE2, SYNE3, SYNE4